Pcnp: innate immunity interactions
Curated in InnateDB. Organism: Mus musculus.

Complex of 291 interactors (physical association; G3bp1 rna, Mug1 rna, Sepsecs rna, Kif24 rna, Rtn3 rna, Tmem210 rna, Bpifb5 rna, Bcas1 rna, Mamld1 rna, 4933411K16Rik rna, Mfge8 rna, Tead3 rna, Cope rna, P4htm rna, Dnttip1 rna, Rab11fip2 rna, Dnajc10 rna, Src rna, Fbxo28 rna, Fstl4 rna, Mrpl15 rna, Zc3h10 rna, Mob3b rna, Mt4 rna, Bdkrb1 rna, Hmox1 rna, 6030452D12Rik rna, Ubr3 rna, Ikbke rna, Ctnna1 rna, Dcaf7 rna, Kndc1 rna, Camk1g rna, Dcaf5 rna, Hira rna, Ranbp2 rna, Kpnb1 rna, Mink1 rna, BC025446 rna, 1700019G17Rik rna, Ddx17 rna, Taar9 rna, Pgf rna, Mapk8ip2 rna, Rps2 rna, Slc25a4 rna, Chid1 rna, Slc25a1 rna, Pycrl rna, Tmprss3 rna, Gm6460 rna, Draxin rna, Tnxb rna, Fus rna, Rangap1 rna, Stk17b rna, Gtpbp6 rna, Fgfr4 rna, Miox rna, 2310061C15Rik rna, Tnrc6c rna, Nlrc5 rna, Epn1 rna, Dlst rna, Neu1 rna, Asb13 rna, Rere rna, Luc7l2 rna, Srsf1 rna, Ccnc rna, Ebf4 rna, Chd4 rna, Mknk2 rna, Hadh rna, Scarf2 rna, 2310036O22Rik rna, Acsf2 rna, Cxcr4 rna, Ddi2 rna, Mtch2 rna, Zfp692 rna, Ifngr2 rna, March6 rna, Rundc3a rna, Snhg3 rna, Kpna2 rna, Sox15 rna, BC005537 rna, Hdac10 rna, Pcsk7 rna, Npm3 rna, Pfkl rna, Gabarap rna, Serpina10 rna, Ddx51 rna, Sdk2 rna, Csnk1g2 rna, Pi4ka rna, Rnf115 rna, Sumo3 rna, Gnpat rna, Masp2 rna, Tbrg4 rna, Vamp2 rna, Sdf2l1 rna, Alg9 rna, Cth rna, Parvg rna, Tssk5 rna, Sh3rf1 rna, Zranb2 rna, Sec24c rna, Recql5 rna, Psmd6 rna, Parl rna, Rsl24d1 rna, Rnf5 rna, Mdn1 rna, Rab4b rna, Rexo1 rna, Thumpd3 rna, Atp13a2 rna, Pou2af1 rna, Timm23 rna, Chd3 rna, Tmbim6 rna, Ifrd2 rna, Srsf5 rna, Gnas rna, Smg5 rna, Hnrnpab rna, Mal rna, Pex19 rna, Srpr rna, Rnf4 rna, Olfr1163 rna, Traf2 rna, Bap1 rna, Aspa rna, Shisa5 rna, Acaca rna, Ddx50 rna, Olfr684 rna, Rbx1 rna, Coq6 rna, Dtnb rna, Eif4g1 rna, Morc2a rna, Opn5 rna, Anapc2 rna, Lrrc33 rna, Rabggtb rna, Pdia6 rna, Tcf3 rna, Glt8d1 rna, Wdr61 rna, Inhbb rna, Adnp2 rna, Ilf3 rna, Ubp1 rna, Ranbp3 rna, R3hdm1 rna, Mcm7 rna, Xrn2 rna, Hiat1 rna, Mcm4 rna, Pa2g4 rna, P2rx4 rna, Dand5 rna, Slc29a1 rna, Elovl1 rna, Ccna2 rna, Rbm38 rna, Dtymk rna, Appbp2 rna, ORF61 rna, Mef2d rna, Mkrn1 rna, Tkt rna, Ddx49 rna, Dgkz rna, Amy1 rna, Nat10 rna, Ankzf1 rna, Cabin1 rna, Ptp4a2 rna, Lactb2 rna, Pml rna, Imp3 rna, Polr2d rna, Bst2 rna, Emd rna, 2010204K13Rik rna, D4Wsu53e rna, Lrrc71 rna, Rcl1 rna, Arhgap23 rna, Ahcy rna, Bhlhe40 rna, Cyb5r1 rna, Bag3 rna, Ivns1abp rna, Lphn1 rna, Ak2 rna, Spcs3 rna, Tug1 rna, Nedd8 rna, B4galt1 rna, Pitpnm2 rna, 2410001C21Rik rna, Actc1 rna, Rasal1 rna, Rnf123 rna, TDPOZ1 rna, 1300001I01Rik rna, Xrcc6bp1 rna, Rer1 rna, Cyb5b rna, Pcnp rna, Stmn1 rna, Nup62 rna, Gna11 rna, Ncapd2 rna, Dpp7 rna, Vipas39 rna, Arfgap1 rna, Cd72 rna, Mll2 rna, Klhdc2 rna, Mll3 rna, Rmnd1 rna, 2810008D09Rik rna, Wdr77 rna, Slc35c2 rna, Tlk2 rna, Pdcd6 rna, Irf3 rna, Rgl2 rna, Rrnad1 rna, Clk1 rna, BC005624 rna, Zcchc17 rna, Fermt3 rna, Dync1li1 rna, Ing4 rna, Ace rna, Mettl22 rna, Tef rna, Dnaja3 rna, Pafah1b3 rna, Pdcd11 rna, Atp2a1 rna, Sall1 rna, Ctsa rna, Atg4d rna, Rbm6 rna, Slc25a12 rna, Psmb7 rna, Dctn2 rna, Ino80 rna, Chtop rna, Fbxl3 rna, Bmi1 rna, Csnk1d rna, Arl1 rna, Clcn4-2 rna, Tuba3a rna, Oxct1 rna, Trim25 rna, Tbc1d23 rna, Pnp rna, Mbtd1 rna, Trim11 rna, Akt3 rna, Kif1c rna, Prpsap1 rna, Smap2 rna, Larp1 rna, Olfr456 rna, Supt4h1 rna, Spata2 rna, Uhrf1bp1l rna, Sae1 rna). rna immunoprecipitation, B cell, spleen, PMID 23553835